HOXD11: pathway-derived functional interactions
Reactome functional interaction network. Organism: Homo sapiens.

HOXD11 acts on and is inhibited (-) by [activation, inhibition] FOXC1, FOXC2, ROBO2, SLIT2.
HOXD11 is acted on by [expression control] CTBP2, TCF12.
HOXD11 is functionally linked, without direction, to [same complex, shared input] EYA1, PAX2.
HOXD11 is functionally linked, without direction, to [same reaction] ITGA8, ITGB1, NPNT, SIX1, WNT11.